Reaction: Methionine <-> Methionine (SABIO-RK)

Homo sapiens: enzyme, SLC7A5 (Q01650), SLC3A2 (P08195). Source: Transport of a neurotoxicant by molecular mimicry: the methylmercury-L-cysteine complex is a substrate for human L-type large neutral amino acid transporter (LAT) 1 and LAT2 (PMID 12117417).
  Methionine => Methionine; rate law Michaelis-Menten; recombinant; pH 7.5, 25 °C; concentration(Methionine) 1e-05 to 0.0004 M, Km(Methionine) 9.9e-05 ± 9e-06 M
Homo sapiens: enzyme, SLC7A8 (Q9UHI5), SLC3A2 (P08195). Source: Transport of a neurotoxicant by molecular mimicry: the methylmercury-L-cysteine complex is a substrate for human L-type large neutral amino acid transporter (LAT) 1 and LAT2 (PMID 12117417).
  Methionine => Methionine; rate law Michaelis-Menten; recombinant; pH 7.5, 25 °C; Km(Methionine) 0.000161 ± 1.1e-05 M, concentration(Methionine) 1e-05 to 0.0004 M